A tailoring enzyme of natural product biosynthesis.

Organism: Diaporthe amygdali (Fusicoccum amygdali)
Cofactors: Heme, Fe
Fusicoccin H C-9 hydroxylase

Reaction 1: hydroxylation. Hydroxylase involved in the fusicoccin biosynthetic pathway.
  CC(C)C1=C2[C@H](O[C@H]3O[C@H](CO)[C@@H](O)[C@H](O)[C@H]3O)[C@@H](O)[C@@H](C)[C@H]3CC[C@@H](CO)C3=C[C@]2(C)CC1 => CC(C)C1=C2[C@H](O[C@H]3O[C@H](CO)[C@@H](O)[C@H](O)[C@H]3O)[C@@H](O)[C@@H](C)[C@H]3CC[C@@H](CO)C3=C[C@]2(C)[C@H](O)C1 (Conversion of fusicoccin H to fusicoccin Q by C-9 hydroxylation. ) [intermediate]
  reaction SMARTS: [#6:1]-[#6:2](-[#6:4]1-[#6:34]-[#6:33]-[#6@:31]2(\[#6:32])-[#6:5]=1-[#6@:6](/[#8:7]/[#6@@:8]1-[#6@:17](/[#8:18])-[#6@@:15](\[#8:16])-[#6@:13](/[#8:14])-[#6@@:10](\[#6:11]-[#8:12])-[#8:9]-1)-[#6@@:19](\[#8:20])-[#6@:21](-[#6@@:23]1-[#6:29](=[#6:30]-2)-[#6@:26](\[#6:27]-[#8:28])-[#6:25]-[#6:24]\1)\[#6:22])-[#6:3]>>[#6:3]-[#6:2](-[#6:4]1-[#6:34]-[#6@@:33](/[#8])-[#6@:31]2(\[#6:32])-[#6:5]=1-[#6@:6](/[#8:7]/[#6@@:8]1-[#6@:17](/[#8:18])-[#6@@:15](\[#8:16])-[#6@:13](/[#8:14])-[#6@@:10](\[#6:11]-[#8:12])-[#8:9]-1)-[#6@@:19](\[#8:20])-[#6@:21](-[#6@@:23]1-[#6:29](=[#6:30]-2)-[#6@:26](\[#6:27]-[#8:28])-[#6:25]-[#6:24]\1)\[#6:22])-[#6:1]
  evidence: Knock-out studies; doi:10.1371/journal.pone.0042090

References: doi:10.1371/journal.pone.0042090

The enzyme is PaP450-4, Cytochrome P450 (MITE MITE0000390; uniprot L0N065, genpept BAM71035.1).